DLL3 mutation
KEGG variant 10683v1, Homo sapiens
Type: Loss of function
Gene: DLL3  delta-like protein 3 isoform 1 precursor

Variations
- mutations; OmimVar: 602768

Networks
- NOTCH signaling (nt06511)

Diseases
- Spondylocostal dysostosis (H00517)

References
- Penton AL et al. Notch signaling in human development and disease. Semin Cell Dev Biol 23:450-7 (2012) PMID:22306179
